Candidate Homo sapiens genes, from OCR of the figure and alias matching: GAL, GALR1, EGFR, EGF, GALR2, BDNF, GRB2, FADD

Caption: Schematic presentation of key pathways activated in a colorectal cancer cell by three groups of cell membrane receptors. Binding of Ach, GAL and SP to GPCRs triggers multiple transduction pathways which promote cell proliferation and survival, binding of EGF and neutrophins to the RTKs promotes cell proliferation whereas binding of FasR ligands activates extrinsic pathway of apoptosis. A more detailed description is in the main text. Abbreviations: Ach—acetylcholine, AKT—serine/threonine kinase, BDNF—brain-derived neurotrophic factor, CREB—cAMP response element-binding protein, EGF—epidermal growth factor, EGFR—EGF receptor, ERK—extracellular signal-regulated kinase, FADD—Fas-associated protein with death domain, FasR—Fas receptor, GAL—galanin, GALR1—galanin receptor 1, GALR2—galanin receptor 2, GPCR— G protein–coupled receptor, Grb2—Growth factor receptor-bound protein 2, MAPK—mitogen-activated protein kinases, MEK—MAPK/ERK kinase, 3mAChR—muscarinic receptor, NF-kB—nuclear factor-kappa B, NK1R—neurokinin-1 receptor, PI3Κ—phosphoinositide 3-kinase, PKA—protein kinase A, PKC—protein kinase C, RAF—mitogen-activated protein kinase, RAS—mitogen-activated protein kinase, RTK—receptor tyrosine kinase, SOS—Son of sevenless, SP—substance P, TrkB—tropomyosin-related kinase receptor B.
Paper: Colorectal Cancer Invasion and Atrophy of the Enteric Nervous System: Potential Feedback and Impact on Cancer Progression. Janusz Godlewski, et al. Int J Mol Sci. 2020 May;21(9):3391. PMC7247003, F2
Pathway figure: Schematic presentation of key pathways activated in a colorectal cancer cell by three groups of cell membrane receptors
